4-(Hydroxyphosphinyl)-2-oxobutyric acid (cpd17934) in ModelSEED biochemistry

formula C4H5O5P, charge -2; SMILES O=C([O-])C(=O)CC[PH](=O)[O-]; InChIKey KCKUCNHSUALTMV-UHFFFAOYSA-L

Synonyms: Deamino-alpha-keto-demethylphosphinothricin; deamino alpha-keto demethylphosphinothricin

KEGG C17948; MetaCyc CPD-11743

Formed in:
- Demethylphosphinothricin => 4-(Hydroxyphosphinyl)-2-oxobutyric acid (rxn15832)
- phosphinomethylisomalate => CO2 + H+ + 4-(Hydroxyphosphinyl)-2-oxobutyric acid (rxn21144)
- H+ + Acceptor + phosphinomethylisomalate <=> CO2 + 4-(Hydroxyphosphinyl)-2-oxobutyric acid + Donor-H2 (rxn42855)
Consumed in:
- 4-(Hydroxyphosphinyl)-2-oxobutyric acid => 2-Phosphinomethylmalate (rxn15843)
- H+ + 4-(Hydroxyphosphinyl)-2-oxobutyric acid + Aminated-Amine-Donors <=> Demethylphosphinothricin + Deaminated-Amine-Donors (rxn21145, EC 2.6.1.-)